Pathway figure: Both ligands and receptors are single-pass transmembrane proteins composed of different structural domains
Paper: Notch Signaling in Prostate Cancer: A Moving Target. Filipe L. F. Carvalho, et al. Prostate. ;74(9):933-945. PMC4323172, Fig. 1
Text mining of the figure suggests these Homo sapiens genes: ADAM10, FURIN, RBPJ, EGF, HEY

Caption: A: Both ligands and receptors are single-pass transmembrane proteins composed of different structural domains. Ligands have an extracellular domain with three related structural motifs: 1) the Delta/Serrate/LAG-2 (DSL) motif; 2) the Delta and OSM-11-like protein (DOS) motif and 3) a third motif is composed of EGF-like repeats, both calcium binding and non calcium-binding, that can affect signaling efficiency. Jagged ligands also have a cytosine-rich (C-rich) domain. The extracellular domain of DLK1 has only a DOS motif and EGF repeats. The structure of the transmembrane and intracellular portions of the ligands remain largely unknown. Notch receptors have an extracellular domain that contains EGF-like repeats and a negative regulatory region, a transmembrane domain, and an intracellular domain. The intracellular domain contains an RBPJ association module (RAM) that binds the transcription complex, a nuclear localization sequence (NLS), seven ankyrin repeats (ANK), and a proline (P)/glutamic acid (E)/serine (S)/threonine (T) (PEST) motif that targets the protein for degradation. B: The receptor is activated in a juxtacrine manner through its interaction with a ligand presented by an adjacent cell. Appropriate ligand binding produces a conformational change in the Notch receptor, exposing the extracellular domain for ADAM10 enzyme cleavage []. Subsequently, there is a second cleavage within the transmembrane domain [], performed by the gamma-secretase (GS) complex. GS cleavage releases the active form of the receptor—Notch intracellular domain (NICD)—into the cytoplasm from which it translocates into the nucleus. Here NICD complexes with the DNA-binding transcription activator factor RBPJ (also known as CBF1 and CSL) to displace the transcriptional repressor Mint. This displacement facilitates the recruitment of activators such as Mastermind (MM) and thereby the transcription of pathway target genes. The main targets of the Notch pathway are two families of transcriptional repressors: the Hairy and enhancer of split (HES) and the Hairy/enhancer-of-split related with YRPW motif (HEY) proteins. Although it remains unknown if HES6 is a target of Notch pathway, recent studies reveal that HES6 may play an important role in prostate cancer progression. To quench Notch pathway activation, the NICD is phosphorylated on the PEST domain by E3 ubiquitin ligases, thereby targeting it for proteosomal degradation [].
